A lipid-related gene of Saccharomyces cerevisiae S288c (LIPID MAPS Proteome Database).

EC Number: 2.4.1.109
KEGG pathways: Other types of O-glycan biosynthesis
GO function: dolichyl-phosphate-mannose-protein mannosyltransferase activity (IDA)
GO process: ER-associated misfolded protein catabolic process (IMP); protein O-linked glycosylation (IMP); protein O-linked mannosylation (IMP); protein exit from endoplasmic reticulum (IGI); regulation of endoplasmic reticulum unfolded protein response (IMP)
GO component: dolichyl-phosphate-mannose-protein mannosyltransferase Pmt1p-Pmt2p dimer complex (IDA); dolichyl-phosphate-mannose-protein mannosyltransferase Pmt5p-Pmt2p dimer complex (IDA); integral component of membrane (IEA)
Domains: Glycosyl transferase, family 39; Glycosyltransferase 39 like; MIR_motif

This is PMT2, dolichyl-phosphate-mannose-protein mannosyltransferase PMT2 (Saccharomyces cerevisiae S288c).